Reaction: ATP + Protein tyrosine = ADP + O(4)-phospho-L-tyrosine residue
Not balanced or not checked.
Compounds:
- ATP (MNXM3; chebi:30616), C10H12N5O13P3, charge -4, SMILES NC1=NC=NC2=C1N=CN2[C@@H]1O[C@H](COP(=O)([O-])OP(=O)([O-])OP(=O)([O-])[O-])[C@@H](O)[C@H]1O
- Protein tyrosine (MNXM7713; keggC:C00585), C10H10N2O3*2, charge 0, SMILES [*]NC(=O)[C@H](CC1=CC=C(O)C=C1)NC([*])=O
- ADP (MNXM40333; chebi:456216), C10H12N5O10P2, charge -3, SMILES NC1=NC=NC2=C1N=CN2[C@@H]1O[C@H](COP(=O)([O-])OP(=O)([O-])[O-])[C@@H](O)[C@H]1O
- O(4)-phospho-L-tyrosine residue (MNXM728694; chebi:61972), C9H10NO5P*2, charge 0, SMILES [*]N[C@@H](CC1=CC=C(OP(=O)(O)O)C=C1)C([*])=O

The same reaction in each source database:
- MetaCyc: ATP + a [protein]-L-tyrosine => ADP + a [protein]-L-tyrosine phosphate + H+

Names: receptor protein-tyrosine kinase; non-specific protein-tyrosine kinase; bacterial tyrosine kinase; dual-specificity kinase
EC numbers: 2.7.10.1 (receptor protein-tyrosine kinase); 2.7.10.2 (non-specific protein-tyrosine kinase); 2.7.10.3 (bacterial tyrosine kinase); 2.7.12.1 (dual-specificity kinase)
Source identifiers: MetaCyc 2.7.10.1-RXN
MetaNetX MNXR147700
